PTPRJ: pathway-derived functional interactions
Reactome functional interaction network. Organism: Homo sapiens.

PTPRJ acts on [activation, catalysis] HGF, MET.
PTPRJ acts on [activation] PDGFB, PDGFRB, SRC.
PTPRJ acts on [catalysis] FLT3, FLT3LG.
PTPRJ acts on and is acted on by [activation] KDR, VEGFA.
PTPRJ inhibits (-) [inhibition] CSK, PAG1.
PTPRJ is acted on by [activation] CDH5, CTNNA1, CTNNB1.
PTPRJ is acted on by [expression control] ESR1, NR3C1.
PTPRJ is functionally linked, without direction, to [catalysis, inhibition] CD247, CD3D, CD3E, CD3G, CD4, HLA-DPA1, HLA-DPB1, HLA-DQA1, HLA-DQA2, HLA-DQB1, HLA-DQB2, HLA-DRA, HLA-DRB1, HLA-DRB3, HLA-DRB4, HLA-DRB5, LCK, TRAC, TRAV19, TRAV29DV5, TRAV8-4, TRBC1, TRBV12-3, TRBV7-9.